Glucose isomeres in Arabidopsis thaliana
Subsystem of OptFlux repository model AraGEM, a genome-scale metabolic model of Arabidopsis thaliana. It holds 2 reactions.

- Glucose ⇌ alpha-D-Glucose_c in the cytosol. RN03_c, no gene assigned.
- Glucose ⇌ alpha-D-Glucose_p in the plastid. RN03_p, no gene assigned.